Organism: Rickettsia felis (strain ATCC VR-1525 / URRWXCal2) (Rickettsia azadi)

Sub-pathway: heme A from heme O
Step 1 of 1: Heme A synthase, gene ctaA (RF_1024), UniProt Q4UKQ2, EC 1.17.99.9
  Fe(II)-heme o + 2 A + H2O => Fe(II)-heme a + 2 AH2 [RHEA:63388]
  Cofactors: heme b
  Location: Cell membrane; Multi-pass membrane protein
  Function: Catalyzes the conversion of heme O to heme A by two successive hydroxylations of the methyl group at C8. The first hydroxylation forms heme I, the second hydroxylation results in an unstable dihydroxymethyl group, which spontaneously dehydrates, resulting in the formyl group of heme A.
  Evidence for the pathway: by sequence model

Pathway: heme A biosynthesis (porphyrin-containing compound metabolism) in Rickettsia felis (strain ATCC VR-1525 / URRWXCal2) (Rickettsia azadi).
